Category: Adenosine receptors
Organism: Homo sapiens
Source: HGNC, mainclass

Members (4):
1. ADORA1, ADORA2A, ADORA2B, ADORA3